methionyl-tRNA formyltransferase
KEGG ortholog K00604
Symbol: MTFMT, fmt
EC: 2.1.2.9

Reactions catalysed
L-Methionyl-tRNA + 10-Formyltetrahydrofolate <=> Tetrahydrofolate + N-Formylmethionyl-tRNA (R03940)

Pathways
Aminoacyl-tRNA biosynthesis (map00970)
Metabolic pathways (map01100)

Diseases
Mitochondrial complex I deficiency (H00473)
Combined oxidative phosphorylation deficiency (H00891)

Functional classification
Enzymes > 2. Transferases > 2.1  Transferring one-carbon groups > 2.1.2  Hydroxymethyl-, formyl- and related transferases > 2.1.2.9  methionyl-tRNA formyltransferase

Genes in model organisms
Homo sapiens (human): MTFMT
Mus musculus (house mouse): Mtfmt
Drosophila melanogaster (fruit fly): CG1750
Saccharomyces cerevisiae (budding yeast): FMT1
Arabidopsis thaliana (thale cress): pde194
Escherichia coli K-12 MG1655: fmt
Bacillus subtilis subsp. subtilis 168: fmt
Rattus norvegicus (rat): Mtfmt
Danio rerio (zebrafish): mtfmt
Schizosaccharomyces pombe (fission yeast): fmt1
Oryza sativa japonica (Japanese rice): 4324118
Mycobacterium tuberculosis H37Rv: fmt
Pseudomonas aeruginosa PAO1: fmt
Synechocystis sp. PCC 6803: fmt

Cross-references
COG: COG0223
GO: 0004479

References
Tucker EJ et al. Mutations in MTFMT underlie a human disorder of formylation causing impaired mitochondrial translation. Cell Metab 14:428-34 (2011) doi:10.1016/j.cmet.2011.07.010
Vial L et al. Mitochondrial methionyl-tRNAfMet formyltransferase from Saccharomyces cerevisiae: gene disruption and tRNA substrate specificity. Biochemistry 42:932-9 (2003) doi:10.1021/bi026901x
Guillon JM et al. Disruption of the gene for Met-tRNA(fMet) formyltransferase severely impairs growth of Escherichia coli. J Bacteriol 174:4294-301 (1992) PMID:1624424
